Curated chemical-gene interactions, Comparative Toxicogenomics Database
Organism: organism not stated

The compound binds to protein:
- CNR1 (PMID 30766656)

Compound: 2-(4-methoxyphenyl)-1-(1-pentyl-indol-3-yl)methanone (MeSH C000613875)
